Automatic matches of the figure's words to Homo sapiens gene names (unchecked): IRF6, TFAP2B, RIPK4, GRHL2, MMP13, NOTCH1, KDF1, TGFB3, MAX, SMAD2, SMAD3, GRHL3, SMAD4, TFAP2C, OVOL1, TP63
Automatic matches of the figure's words to Mus musculus gene names (unchecked): Irf6, Tfap2b, Ripk4, Grhl2, Mmp13, Notch1, Kdf1, Tgfb3, Myc, Tgfbr2, Max, Smad2, Smad3, Grhl3, Smad4, Tfap2c, Ovol1, act

Caption: IRF6 regulates the switch between proliferation and differentiation, and loss of function mutations lead to orofacial clefting. Current data support interaction with TGFB, NOTCH and OVOL1, among other factors. However, many questions remain, including how IRF6 is targeted to the proteasome, whether it regulates TFAP2A, TFAP2B or GRHL2, and where KDF1 fits in this pathway.
Paper: Toward an Orofacial Gene Regulatory Network. Youssef A. Kousa, et al. Dev Dyn. ;245(3):220-232. PMC4755791, F3
Pathway figure: Toward an Orofacial Gene Regulatory Network
